Complex: NELL2-NICOL1 complex
Species: Homo sapiens
Database: CORUM
Description: Neural EGF-like like 2 (NELL2) and the NELL2-interacting cofactor for lumicrine signaling (NICOL) form a tight heteromeric complex. The complex serves as ligand secreted by the germ cells within the testes into the reproductive tract lumen and binds to ROS1. Upon ligand binding, ROS1 activates downstream intracellular signaling pathways leading to the induction of luminal epithelial cell differentiation in the initial segment (IS) region.
Functions: spermatogenesis; protein kinase binding
Cell line: in vitro system, 293-F cells transfected with human NELL2 and NICOL
Purification: affinity chromatography technology; pull down
Reference: PMID 38169386

Subunits (2):
- NELL2 (neural EGFL like 2): Protein kinase C-binding protein NELL2
- NICOL1 (NELL2 interacting cell ontogeny regulator 1): NELL2-interacting cell ontogeny regulator 1
